Curated chemical-gene interactions, Comparative Toxicogenomics Database (part 11 of 11)
Organism: Homo sapiens

- the compound results in increased positive regulation of endocytosis, in Dendritic Cells (PMID 26733986)
- the compound results in increased positive regulation of epithelial to mesenchymal transition, in Esophagus, Cell Line, Tumor (PMID 38880189)
- the compound results in increased positive regulation of ferroptosis, in Hep G2 Cells (PMID 35595033)
- the compound results in increased positive regulation of ferroptosis, in Hepatocytes, Cell Line (PMID 35595033)
- Silybin inhibits the reaction [the compound results in increased positive regulation of ferroptosis], in Hep G2 Cells (PMID 35595033)
- Silybin inhibits the reaction [the compound results in increased positive regulation of ferroptosis], in Hepatocytes, Cell Line (PMID 35595033)
- EGR1 protein promotes the reaction [the compound results in increased positive regulation of histone H3-K9 dimethylation], in Trophoblasts, Cell Line, Transformed (PMID 29802914)
- the compound promotes the reaction [EGR1 protein results in increased positive regulation of histone H3-K9 dimethylation], in Trophoblasts, Cell Line, Transformed (PMID 29802914)
- the compound results in increased positive regulation of histone H3-K9 dimethylation, in Trophoblasts, Cell Line, Transformed (PMID 29802914)
- [the compound co-treated with Lead] results in increased positive regulation of lipid catabolic process, in Neurons (PMID 37142061)
- the compound results in increased positive regulation of mitochondrial depolarization, in Liver, Cell Line (PMID 32151596)
- the compound results in increased positive regulation of mitochondrial depolarization, in Hep G2 Cells (PMID 32151596)
- p-coumaric acid inhibits the reaction [the compound results in increased positive regulation of mitochondrial depolarization], in Liver, Cell Line (PMID 32151596)
- p-coumaric acid inhibits the reaction [the compound results in increased positive regulation of mitochondrial depolarization], in Hep G2 Cells (PMID 32151596)
- [[the compound co-treated with Hydrochloric Acid] results in decreased hydrolysis of 2-chloroethyl ethyl sulfide] which results in increased positive regulation of NAD+ ADP-ribosyltransferase activity, in Keratinocytes, Cell Line (PMID 26383632)
- the compound results in decreased positive regulation of natural killer cell mediated cytotoxicity, in Killer Cells, Natural, Cells, Cultured (PMID 6694728)
- the compound promotes the reaction [[Guanosine 5'-O-(3-Thiotriphosphate) co-treated with Tetradecanoylphorbol Acetate] results in increased positive regulation of phospholipase A2 activity], in Blood Platelets (PMID 8928743)
- the compound promotes the reaction [[[Guanosine 5'-O-(3-Thiotriphosphate) co-treated with Tetradecanoylphorbol Acetate] results in increased positive regulation of phospholipase A2 activity] which results in increased abundance of Arachidonic Acid], in Blood Platelets (PMID 8928743)
- the compound inhibits the reaction [[Guanosine 5'-O-(3-Thiotriphosphate) co-treated with Tetradecanoylphorbol Acetate] results in increased positive regulation of phospholipase D activity], in Blood Platelets (PMID 8928743)
- the compound inhibits the reaction [[[Guanosine 5'-O-(3-Thiotriphosphate) co-treated with Tetradecanoylphorbol Acetate] results in increased positive regulation of phospholipase D activity] which results in increased abundance of Phosphatidic Acids], in Blood Platelets (PMID 8928743)
- the compound inhibits the reaction [Guanosine 5'-O-(3-Thiotriphosphate) results in increased positive regulation of phospholipase D activity], in Blood Platelets (PMID 8928743)
- the compound inhibits the reaction [[Guanosine 5'-O-(3-Thiotriphosphate) results in increased positive regulation of phospholipase D activity] which results in increased abundance of phosphatidylethanol], in Blood Platelets (PMID 8928743)
- the compound inhibits the reaction [Tetradecanoylphorbol Acetate results in increased positive regulation of phospholipase D activity], in Blood Platelets (PMID 8928743)
- the compound inhibits the reaction [[Tetradecanoylphorbol Acetate results in increased positive regulation of phospholipase D activity] which results in increased abundance of phosphatidylethanol], in Blood Platelets (PMID 8928743)
- 3-methyladenine inhibits the reaction [the compound results in increased positive regulation of protein localization to lysosome], in Hep G2 Cells (PMID 35595033)
- 3-methyladenine inhibits the reaction [[the compound results in increased positive regulation of protein localization to lysosome] which affects the localization of FTH1 protein], in Hep G2 Cells (PMID 35595033)
- Chloroquine inhibits the reaction [the compound results in increased positive regulation of protein localization to lysosome], in Hep G2 Cells (PMID 35595033)
- Chloroquine inhibits the reaction [[the compound results in increased positive regulation of protein localization to lysosome] which affects the localization of FTH1 protein], in Hep G2 Cells (PMID 35595033)
- the compound results in increased positive regulation of protein localization to lysosome, in Hep G2 Cells (PMID 35595033)
- the compound results in increased positive regulation of protein localization to lysosome, in Hepatocytes, Cell Line (PMID 35595033)
- [the compound results in increased positive regulation of protein localization to lysosome] which affects the localization of FTH1 protein, in Hep G2 Cells (PMID 35595033)
- [the compound results in increased positive regulation of protein localization to lysosome] which affects the localization of FTH1 protein, in Hepatocytes, Cell Line (PMID 35595033)
- 2-phenylacetylenesulfonamide inhibits the reaction [solanesol inhibits the reaction [the compound results in increased positive regulation of reactive oxygen species biosynthetic process]], in Hepatocytes, Cell Line (PMID 25645596)
- alpha-Tocopherol inhibits the reaction [the compound results in increased positive regulation of reactive oxygen species biosynthetic process], in Hep G2 Cells (PMID 28062356)
- alpha-Tocopherol inhibits the reaction [the compound results in increased positive regulation of reactive oxygen species biosynthetic process], in Hepatocytes, Cell Line (PMID 28062356)
- Deferoxamine inhibits the reaction [the compound results in increased positive regulation of reactive oxygen species biosynthetic process], in Hep G2 Cells (PMID 35595033)
- Deferoxamine inhibits the reaction [the compound results in increased positive regulation of reactive oxygen species biosynthetic process], in Hepatocytes, Cell Line (PMID 35595033)
- [the compound co-treated with Lead] results in increased positive regulation of reactive oxygen species biosynthetic process, in Neurons (PMID 37142061)
- the compound results in increased positive regulation of reactive oxygen species biosynthetic process, in Hepatocytes, Cell Line (PMID 25645596, 28062356, 35595033)
- the compound results in increased positive regulation of reactive oxygen species biosynthetic process, in Neural Stem Cells, Cell Line, Tumor (PMID 26079697)
- the compound results in increased positive regulation of reactive oxygen species biosynthetic process, in Hepatocytes, Cells, Cultured (PMID 21525764)
- the compound results in increased positive regulation of reactive oxygen species biosynthetic process, in Hep G2 Cells (PMID 28062356, 32151596, 35595033)
- the compound results in increased positive regulation of reactive oxygen species biosynthetic process, in Liver, Cell Line (PMID 32151596)
- the compound results in increased positive regulation of reactive oxygen species biosynthetic process, in Neurons (PMID 37142061)
- [the compound results in increased positive regulation of reactive oxygen species biosynthetic process] which results in increased abundance of Reactive Oxygen Species, in Induced Pluripotent Stem Cells, Myocytes, Cardiac (PMID 31059573)
- ferrostatin-1 inhibits the reaction [the compound results in increased positive regulation of reactive oxygen species biosynthetic process], in Hep G2 Cells (PMID 35595033)
- ferrostatin-1 inhibits the reaction [the compound results in increased positive regulation of reactive oxygen species biosynthetic process], in Hepatocytes, Cell Line (PMID 35595033)
- N-(1,3-benzodioxol-5-ylmethyl)-2,6-dichlorobenzamide inhibits the reaction [the compound results in increased positive regulation of reactive oxygen species biosynthetic process], in Neurons (PMID 37142061)
- N-(1,3-benzodioxol-5-ylmethyl)-2,6-dichlorobenzamide inhibits the reaction [[Lead co-treated with the compound] results in increased positive regulation of reactive oxygen species biosynthetic process], in Neurons (PMID 37142061)
- p-coumaric acid inhibits the reaction [the compound results in increased positive regulation of reactive oxygen species biosynthetic process], in Liver, Cell Line (PMID 32151596)
- p-coumaric acid inhibits the reaction [the compound results in increased positive regulation of reactive oxygen species biosynthetic process], in Hep G2 Cells (PMID 32151596)
- PINK1 protein inhibits the reaction [the compound results in increased positive regulation of reactive oxygen species biosynthetic process], in Hep G2 Cells (PMID 35595033)
- PINK1 protein inhibits the reaction [the compound results in increased positive regulation of reactive oxygen species biosynthetic process], in Liver, Cell Line (PMID 35595033)
- PRKN protein inhibits the reaction [the compound results in increased positive regulation of reactive oxygen species biosynthetic process], in Hep G2 Cells (PMID 35595033)
- PRKN protein inhibits the reaction [the compound results in increased positive regulation of reactive oxygen species biosynthetic process], in Liver, Cell Line (PMID 35595033)
- solanesol inhibits the reaction [the compound results in increased positive regulation of reactive oxygen species biosynthetic process], in Hepatocytes, Cell Line (PMID 25645596)
- tin protoporphyrin IX inhibits the reaction [solanesol inhibits the reaction [the compound results in increased positive regulation of reactive oxygen species biosynthetic process]], in Hepatocytes, Cell Line (PMID 25645596)
- the compound results in increased positive regulation of single stranded viral RNA replication via double stranded DNA intermediate, in Dendritic Cells (PMID 26733986)
- the compound results in increased positive regulation of viral translation, in Dendritic Cells (PMID 26733986)
- the compound inhibits the reaction [[cupric chloride co-treated with di(2-picolyl)amine-3(bromoacetyl)coumarin] results in increased protein oxidation], in Lymphocytes (PMID 29803612)
- [[the compound co-treated with Hydrochloric Acid] results in decreased hydrolysis of 2-chloroethyl ethyl sulfide] which results in increased protein poly-ADP-ribosylation, in Keratinocytes, Cell Line (PMID 26383632)
- [Nicotine co-treated with the compound] affects psychomotor behavior, in Body Regions (PMID 26778759)
- 2-amino-1-methyl-6-phenylimidazo(4,5-b)pyridine promotes the reaction [the compound results in increased reactive oxygen species biosynthetic process], in MCF-7 Cells (PMID 29362861)
- Acetylcysteine inhibits the reaction [2-amino-1-methyl-6-phenylimidazo(4,5-b)pyridine promotes the reaction [the compound results in increased reactive oxygen species biosynthetic process]], in MCF-7 Cells (PMID 29362861)
- Acetylcysteine inhibits the reaction [the compound promotes the reaction [2-amino-1-methyl-6-phenylimidazo(4,5-b)pyridine results in increased reactive oxygen species biosynthetic process]], in MCF-7 Cells (PMID 29362861)
- Acetylcysteine inhibits the reaction [the compound results in increased reactive oxygen species biosynthetic process], in MCF-7 Cells (PMID 29362861)
- the compound promotes the reaction [2-amino-1-methyl-6-phenylimidazo(4,5-b)pyridine results in increased reactive oxygen species biosynthetic process], in MCF-7 Cells (PMID 29362861)
- the compound results in increased reactive oxygen species biosynthetic process, in Human Umbilical Vein Endothelial Cells (PMID 26177723)
- the compound results in increased reactive oxygen species biosynthetic process, in MCF-7 Cells (PMID 29362861)
- allyl sulfide inhibits the reaction [the compound affects reactive oxygen species metabolic process], in U937 Cells (PMID 22530035)
- Arbutin affects the reaction [[the compound affects reactive oxygen species metabolic process] which results in increased abundance of Reactive Oxygen Species], in Hep G2 Cells, Intracellular Space (PMID 34346143)
- Ascorbic Acid inhibits the reaction [the compound affects reactive oxygen species metabolic process], in U937 Cells (PMID 22530035)
- the compound affects reactive oxygen species metabolic process, in U937 Cells (PMID 22530035)
- the compound affects reactive oxygen species metabolic process, in Hepatocytes, Cell Line, Transformed (PMID 34474091)
- the compound affects reactive oxygen species metabolic process, in Hep G2 Cells, Intracellular Space (PMID 34346143)
- the compound affects reactive oxygen species metabolic process, in Hep G2 Cells (PMID 35158046)
- the compound affects reactive oxygen species metabolic process, in Liver, Cell Line, Tumor (PMID 35158046)
- the compound affects reactive oxygen species metabolic process, in A549 Cells, Intracellular Space (PMID 35478211)
- [the compound affects reactive oxygen species metabolic process] which results in increased abundance of Reactive Oxygen Species, in Hepatocytes, Cell Line, Transformed (PMID 34474091)
- [the compound affects reactive oxygen species metabolic process] which results in increased abundance of Reactive Oxygen Species, in Hep G2 Cells, Intracellular Space (PMID 34346143)
- [the compound affects reactive oxygen species metabolic process] which results in increased abundance of Reactive Oxygen Species, in Hep G2 Cells (PMID 35158046)
- [the compound affects reactive oxygen species metabolic process] which results in increased abundance of Reactive Oxygen Species, in Liver, Cell Line, Tumor (PMID 35158046)
- [the compound affects reactive oxygen species metabolic process] which results in increased abundance of Reactive Oxygen Species, in A549 Cells, Intracellular Space (PMID 35478211)
- [the compound co-treated with Nicotine] results in increased reactive oxygen species metabolic process, in Placenta, Trophoblasts, Cell Line, Tumor (PMID 24201001)
- Glutathione inhibits the reaction [[the compound affects reactive oxygen species metabolic process] which results in increased abundance of Reactive Oxygen Species], in A549 Cells, Intracellular Space (PMID 35478211)
- pterostilbene inhibits the reaction [[the compound affects reactive oxygen species metabolic process] which results in increased abundance of Reactive Oxygen Species], in Hepatocytes, Cell Line, Transformed (PMID 34474091)
- RIPK3 protein inhibits the reaction [pterostilbene inhibits the reaction [[the compound affects reactive oxygen species metabolic process] which results in increased abundance of Reactive Oxygen Species]], in Hepatocytes, Cell Line, Transformed (PMID 34474091)
- Silybin inhibits the reaction [[the compound affects reactive oxygen species metabolic process] which results in increased abundance of Reactive Oxygen Species], in Hep G2 Cells (PMID 35158046)
- Silybin inhibits the reaction [[the compound affects reactive oxygen species metabolic process] which results in increased abundance of Reactive Oxygen Species], in Liver, Cell Line, Tumor (PMID 35158046)
- Silymarin inhibits the reaction [[the compound affects reactive oxygen species metabolic process] which results in increased abundance of Reactive Oxygen Species], in Hep G2 Cells, Intracellular Space (PMID 34346143)
- valspodar promotes the reaction [[the compound affects reactive oxygen species metabolic process] which results in increased abundance of Reactive Oxygen Species], in A549 Cells, Intracellular Space (PMID 35478211)
- verlukast promotes the reaction [[the compound affects reactive oxygen species metabolic process] which results in increased abundance of Reactive Oxygen Species], in A549 Cells, Intracellular Space (PMID 35478211)
- the compound affects regulation of actin cytoskeleton organization, in Esophagus, Cell Line, Tumor (PMID 38880189)
- the compound results in decreased regulation of blood pressure, in Cardiovascular System (PMID 2050169)
- the compound results in increased regulation of blood pressure, in Cardiovascular System (PMID 3234469, 7796714)
- [Nifedipine co-treated with [Pharmaceutical Vehicles co-treated with Polyethylene Glycols co-treated with the compound]] results in decreased regulation of blood pressure, in Blood Vessels (PMID 3358882)
- [Pharmaceutical Vehicles co-treated with Polyethylene Glycols co-treated with the compound] results in decreased regulation of blood pressure, in Blood Vessels (PMID 3358882)
- the compound affects regulation of calcium ion transmembrane transport, in Induced Pluripotent Stem Cells, Myocytes, Cardiac (PMID 31059573)
- the compound affects regulation of ERK1 and ERK2 cascade, in Duodenum, Intestinal Mucosa (PMID 25226407)
- the compound inhibits the reaction [Imipramine results in decreased regulation of heart rate], in Cardiovascular System (PMID 2050169)
- the compound promotes the reaction [Cocaine results in increased regulation of heart rate], in Heart (PMID 7796714)
- the compound results in increased regulation of heart rate, in Cardiovascular System (PMID 2050169)
- 2-(2-amino-3-methoxyphenyl)-4H-1-benzopyran-4-one inhibits the reaction [the compound affects regulation of MAPK cascade], in Caco-2 Cells (PMID 25226407)
- the compound affects regulation of MAPK cascade, in Caco-2 Cells (PMID 25226407)
- the compound promotes the reaction [CYP2E1 protein affects regulation of MAPK cascade], in U937 Cells (PMID 22530035)
- pyrazolanthrone inhibits the reaction [the compound affects regulation of MAPK cascade], in Caco-2 Cells (PMID 25226407)
- the compound affects regulation of mitochondrial membrane potential, in Hep G2 Cells (PMID 35158046)
- the compound affects regulation of mitochondrial membrane potential, in Liver, Cell Line, Tumor, Mitochondria (PMID 35158046)
- the compound inhibits the reaction [[cupric chloride co-treated with di(2-picolyl)amine-3(bromoacetyl)coumarin] affects regulation of mitochondrial membrane potential], in Lymphocytes (PMID 29803612)
- the compound results in decreased regulation of mitochondrial membrane potential, in U937 Cells (PMID 21410490)
- the compound results in decreased regulation of mitochondrial membrane potential, in Jurkat Cells (PMID 21410490)
- the compound results in decreased regulation of mitochondrial membrane potential, in Hepatocytes, Cells, Cultured (PMID 9637713)
- pterostilbene inhibits the reaction [the compound affects regulation of mitochondrial membrane potential], in Hepatocytes, Cell Line, Transformed, Mitochondria (PMID 34474091)
- Silybin inhibits the reaction [the compound affects regulation of mitochondrial membrane potential], in Hep G2 Cells (PMID 35158046)
- Silybin inhibits the reaction [the compound affects regulation of mitochondrial membrane potential], in Liver, Cell Line, Tumor, Mitochondria (PMID 35158046)
- Sirolimus inhibits the reaction [the compound results in decreased regulation of mitochondrial membrane potential], in U937 Cells (PMID 21410490)
- Sirolimus inhibits the reaction [the compound results in decreased regulation of mitochondrial membrane potential], in Jurkat Cells (PMID 21410490)
- Ursodeoxycholic Acid inhibits the reaction [the compound results in decreased regulation of mitochondrial membrane potential], in Hepatocytes, Cells, Cultured (PMID 9637713)
- Wortmannin inhibits the reaction [the compound results in decreased regulation of mitochondrial membrane potential], in U937 Cells (PMID 21410490)
- Wortmannin inhibits the reaction [the compound results in decreased regulation of mitochondrial membrane potential], in Jurkat Cells (PMID 21410490)
- the compound affects regulation of p38MAPK cascade, in Duodenum, Intestinal Mucosa (PMID 25226407)
- the compound promotes the reaction [CYP2E1 protein affects regulation of protein kinase C signaling], in U937 Cells (PMID 22530035)
- the compound affects response to endoplasmic reticulum stress, in Hepatocytes, Cell Line (PMID 24224909)
- Resveratrol inhibits the reaction [the compound affects response to endoplasmic reticulum stress], in Hepatocytes, Cell Line (PMID 24224909)
- SIRT1 protein inhibits the reaction [the compound affects response to endoplasmic reticulum stress], in Hepatocytes, Cell Line (PMID 24224909)
- allyl sulfide inhibits the reaction [the compound affects response to oxidative stress], in U937 Cells (PMID 22530035)
- Ascorbic Acid inhibits the reaction [the compound affects response to oxidative stress], in U937 Cells (PMID 22530035)
- [CYP2E1 protein results in increased metabolism of the compound] which affects response to oxidative stress, in U937 Cells (PMID 22530035)
- the compound affects response to oxidative stress, in U937 Cells (PMID 22530035)
- the compound promotes the reaction [CYP2E1 protein affects response to oxidative stress], in U937 Cells (PMID 22530035)
- the compound results in increased response to oxidative stress, in Hepatocytes, Cells, Cultured (PMID 9637713)
- Ursodeoxycholic Acid inhibits the reaction [the compound results in increased response to oxidative stress], in Hepatocytes, Cells, Cultured (PMID 9637713)
- [the compound promotes the reaction [RIPK1 protein binds to RIPK3 protein]] which results in increased ripoptosome, in Hepatocytes, Cell Line, Transformed, Intracellular Space (PMID 34474091)
- pterostilbene inhibits the reaction [[the compound promotes the reaction [RIPK1 protein binds to RIPK3 protein]] which results in increased ripoptosome], in Hepatocytes, Cell Line, Transformed, Intracellular Space (PMID 34474091)
- the compound inhibits the reaction [[Guanosine 5'-O-(3-Thiotriphosphate) co-treated with Tetradecanoylphorbol Acetate] results in increased serotonin secretion by platelet], in Blood Platelets (PMID 8928743)
- CAT gene inhibits the reaction [the compound results in decreased somite development], in Embryo, Mammalian, Somites (PMID 26074427)
- [Nicotine co-treated with Propylene Glycol co-treated with Glycerol co-treated with the compound] affects stem cell population maintenance, in Blood (PMID 27693003)
- the compound affects superoxide anion generation, in Hepatocytes, Cell Line, Transformed (PMID 34474091)
- [the compound affects superoxide anion generation] which results in increased abundance of Superoxides, in Hepatocytes, Cell Line, Transformed (PMID 34474091)
- pterostilbene inhibits the reaction [[the compound affects superoxide anion generation] which results in increased abundance of Superoxides], in Hepatocytes, Cell Line, Transformed (PMID 34474091)
- RIPK3 protein inhibits the reaction [pterostilbene inhibits the reaction [[the compound affects superoxide anion generation] which results in increased abundance of Superoxides]], in Hepatocytes, Cell Line, Transformed (PMID 34474091)
- the compound results in decreased superoxide dismutase activity, in Stomach, Cell Line, Transformed (PMID 28456544)
- the compound results in decreased superoxide dismutase activity, in Hepatocytes, Cell Line, Transformed (PMID 34474091)
- gamma-Aminobutyric Acid inhibits the reaction [the compound results in decreased superoxide dismutase activity], in Stomach, Cell Line, Transformed (PMID 28456544)
- pterostilbene inhibits the reaction [the compound results in decreased superoxide dismutase activity], in Hepatocytes, Cell Line, Transformed (PMID 34474091)
- RIPK3 protein inhibits the reaction [pterostilbene inhibits the reaction [the compound results in decreased superoxide dismutase activity]], in Hepatocytes, Cell Line, Transformed (PMID 34474091)
- the compound results in decreased telencephalon development, in Prefrontal Cortex (PMID 28397836)
- Betaine inhibits the reaction [the compound results in increased transcription by RNA polymerase III], in MCF-7 Cells (PMID 32418914)
- the compound results in increased transcription by RNA polymerase III, in MCF-7 Cells (PMID 32418914)
- the compound affects transport, in Plasma (PMID 22666445)
- 3-(3,4-dimethoxyphenyl)propenoic acid inhibits the reaction [the compound results in increased triglyceride biosynthetic process], in Hepatocytes, Cell Line (PMID 29940154)
- artenimol inhibits the reaction [the compound results in increased triglyceride biosynthetic process], in Hepatocytes, Cell Line (PMID 27939985)
- artenimol promotes the reaction [NR1H4 protein inhibits the reaction [the compound results in increased triglyceride biosynthetic process]], in Hepatocytes, Cell Line (PMID 27939985)
- the compound results in increased triglyceride biosynthetic process, in Hepatocytes, Cell Line (PMID 27939985, 29940154)
- NR1H4 protein inhibits the reaction [the compound results in increased triglyceride biosynthetic process], in Hepatocytes, Cell Line (PMID 27939985)
- NR1H4 protein promotes the reaction [artenimol inhibits the reaction [the compound results in increased triglyceride biosynthetic process]], in Hepatocytes, Cell Line (PMID 27939985)
- the compound results in decreased triglyceride homeostasis, in Serum (PMID 35713687)
- [the compound results in decreased triglyceride homeostasis] which results in increased abundance of Triglycerides, in Serum (PMID 35713687)
- [HECTD4 gene SNP affects the susceptibility to the compound] which results in decreased triglyceride homeostasis, in Serum (PMID 35713687)
- [[HECTD4 gene SNP affects the susceptibility to the compound] which results in decreased triglyceride homeostasis] which results in decreased abundance of Triglycerides, in Serum (PMID 35713687)
- the compound affects triglyceride metabolic process, in Hepatocytes, Cell Line, Transformed (PMID 34474091)
- [the compound affects triglyceride metabolic process] which results in increased abundance of Triglycerides, in Hepatocytes, Cell Line, Transformed (PMID 34474091)
- pterostilbene inhibits the reaction [[the compound affects triglyceride metabolic process] which results in increased abundance of Triglycerides], in Hepatocytes, Cell Line, Transformed (PMID 34474091)
- RIPK3 protein inhibits the reaction [pterostilbene inhibits the reaction [[the compound affects triglyceride metabolic process] which results in increased abundance of Triglycerides]], in Hepatocytes, Cell Line, Transformed (PMID 34474091)
- BRF1 promotes the reaction [the compound results in increased tRNA transcription by RNA polymerase III], in MCF-7 Cells (PMID 32198086)
- the compound results in increased tRNA transcription by RNA polymerase III, in MCF-7 Cells (PMID 32198086)
- RUNX2 promotes the reaction [the compound results in increased tRNA transcription by RNA polymerase III], in MCF-7 Cells (PMID 32198086)
- Cocaine affects the reaction [the compound results in increased vasodilation], in Coronary Vessels (PMID 7763124)
- the compound results in increased vasodilation, in Coronary Vessels (PMID 7763124)
- [Nifedipine co-treated with [Pharmaceutical Vehicles co-treated with Polyethylene Glycols co-treated with the compound]] results in increased vasodilation, in Blood Vessels (PMID 3358882)
- [Pharmaceutical Vehicles co-treated with Polyethylene Glycols co-treated with the compound] results in increased vasodilation, in Blood Vessels (PMID 3358882)
- the compound results in decreased wound healing, spreading of cells, in Stomach, Epithelial Cells, Cell Line (PMID 38341112)

Compound: Ethanol (MeSH D000431)
